Reaction: benzoyl-CoA + 5 H(+) + O2 + NADPH = NADP(+) + 2,3-dihydroxy-2,3-dihydrobenzoyl-CoA
Mass and charge balanced.

The same reaction in each source database:
- SABIO-RK: H+ + NADPH + O2 + Benzoyl-CoA = NADP+ + 2,3-Dihydro-2,3-dihydroxybenzoyl-CoA

Names: benzoyl-CoA 2,3-epoxidase
EC numbers: 1.14.13.208 (benzoyl-CoA 2,3-epoxidase)
Source identifiers: SABIO-RK 13202
MetaNetX MNXR131840
